Curated chemical-gene interactions, Comparative Toxicogenomics Database
Organism: Homo sapiens

The compound binds to protein:
- CYP1A2, CYP3A4 (PMID 32278787)

The compound results in increased activity of protein:
- NR1I2 (PMID 16565514)

Compound: Diflubenzuron (MeSH D004132)
